ginsenoside Rd
Homo sapiens, Comparative Toxicogenomics Database, MeSH C049863

Interactions in context:
- ginsenoside Rd promotes the reaction [Adenosine Triphosphate results in increased activity of P2RX4 protein] (PMID 30545933)
- ginsenoside Rd binds to and results in decreased activity of SLCO1B3 protein (PMID 25297453)

Effects on cell and tissue processes:
- ginsenoside Rd inhibits the reaction [IL1A protein results in decreased cell-cell signaling], in Human Umbilical Vein Endothelial Cells, Cell Line (PMID 11488454)
- ginsenoside Rd inhibits the reaction [Vanadates results in decreased cell-cell signaling], in Human Umbilical Vein Endothelial Cells, Cell Line (PMID 11488454)
- ginsenoside Rd promotes the reaction [[Adenosine Triphosphate results in increased activity of P2RX4 protein] which results in increased positive regulation of cytosolic calcium ion concentration], in HEK293 Cells (PMID 30545933)
- ginsenoside Rd promotes the reaction [[Adenosine Triphosphate results in increased activity of P2RX4 protein] which results in increased positive regulation of cytosolic calcium ion concentration], in Astrocytes, Cell Line, Tumor (PMID 30545933)
